Target: MEPCE
Organism: Homo sapiens
Identifier: Q7L2J0
Protein name: 7SK snRNA methylphosphate capping enzyme

Regulation collected from pathway and interaction resources:
1. JMJD6 (Bifunctional arginine demethylase and lysyl-hydroxylase JMJD6) inhibits MEPCE [SIGNOR; PMID 32048991]
2. ESR1 (Estrogen receptor) regulates transcription of MEPCE [HTRIdb; PMID 18414489]
3. 7SK acts on MEPCE [LncRNADisease; PMID 17643375]
4. Cleavage at Arg171 by JMJD6 [SIGNOR; PMID 32048991]

Intercellular roles and location: intracellular